Olfr866 (MGI:MGI:3030700)
GO-CAM causal activity model. Organism: Mus musculus.

Annotated activities:
- Or7e173 acts causally upstream of or within sensory perception of smell [sequence alignment: PMID 14611657]
- Or7e173 acts causally upstream of or within G protein-coupled receptor signaling pathway [sequence alignment: PMID 14611657]
- Or7e173 has olfactory receptor activity [sequence alignment: PMID 14611657]
Other statements:
- Or7e173 (located in membrane) [sequence alignment: PMID 14611657]